Category: Serum
Organism: Homo sapiens
Source: Exocarta, tissue

Members (19):
- ABCB1, ABCB4, ADAM10, ANXA1, APOA1, AZGP1, CD24, CD63, CD81, CD9, EGFR, EPCAM, FASN, HSPA8, PABPC4, PDCD6IP, RAB5A, TGFB1, TSG101